Antioxidant and detoxifying processes involved in genoprotective activities
Genoprotective activities of plant natural substances in cancer and chemopreventive strategies in the context of 3P medicine. Lenka Koklesova, et al. EPMA J. 2020 Jun;11(2):261-287. PMC7272522, F2

Antioxidant and detoxifying processes involved in genoprotective activities. Part A demonstrates the metabolic processes of phase I (Cytochrome P450) and phase II (GSTs, NQO1, HO-1) enzymes involved in detoxification of environmental carcinogens. Part B describes the ROS scavenging activity via either enzymatic or non-enzymatic pathways, Nrf2-antioxidant response element signalling pathway, and AhR-dependent pathway. SOD1, superoxide dismutase 1; SOD2, superoxide dismutase 2; SOD3, superoxide dismutase 3; H2O2, hydrogen peroxide; GSH, glutathione; GR, glutathione reductase; GSSG, glutathione disulfide; NADP, nicotinamide adenine dinucleotide phosphate; XO, xanthine oxidase; AhR, aryl hydrocarbon receptor; Nrf2, nuclear factor erythroid 2-related factor 2; KEAP1, Kelch-like ECH-associated protein 1; TRX, thioredoxin; GRX, glutaredoxins; ARE, antioxidant response element; XRE, xenobiotic response element

Text mining of the figure suggests these Homo sapiens genes: SOD3, AHR, KEAP1, ARNT, SOD1, SOD2
Text mining of the figure suggests these Mus musculus genes: Sod3, Ahr, Keap1, Arnt, Sod1, Sod2
